Organism: Homo sapiens

Complexes listed under this subunit:
- [this subunit] x2 [PDB; PDB:1tvd]

Subunit: TRDV3